Reactions and enzymes of one metabolic pathway
- purine nucleosidase (EC 3.2.2.1) [Arabidopsis thaliana NSH3]; inosine nucleosidase (EC 3.2.2.2) [Arabidopsis thaliana NSH3, URH1, URH2]; adenosine nucleosidase (EC 3.2.2.7) [Arabidopsis thaliana NSH3, URH1]; ribosylpyrimidine nucleosidase (EC 3.2.2.8) [Escherichia coli K-12 rihB]: guanosine + H2O = D-ribose + guanine
   note: natural substrates
   ids: KEGG R01677; MetaCyc RXN0-366; SABIO-RK 321; BRENDA BS214500
- xanthine phosphoribosyltransferase (EC 2.4.2.22) [Escherichia coli K-12 gpt; Bacillus subtilis subsp. subtilis str. 168 xpt]; hypoxanthine phosphoribosyltransferase (EC 2.4.2.8) [Homo sapiens HPRT1; Mus musculus Hprt1; Saccharomyces cerevisiae S288C HPT1; Escherichia coli K-12 hpt; Bacillus subtilis subsp. subtilis str. 168 hprT]: 5-phospho-alpha-D-ribose 1-diphosphate + guanine = GMP + diphosphate
   note: natural substrates
   ids: KEGG R01229; MetaCyc GUANPRIBOSYLTRAN-RXN; SABIO-RK 195; BRENDA BS354829
Gene names in square brackets are Swiss-Prot proteins with that EC number.

Pathway: guanine and guanosine salvage II (MetaCyc pathway; reactions matched in BKMS-react)